iRM23NL: Genome-scale metabolic model of Rothia mucilaginosa DSM20746 (BioModels MODEL2310240001): genome-scale metabolic model of Rothia mucilaginosa ATCC 25296
iRM23NL: Genome-scale metabolic model of Rothia mucilaginosa DSM20746

The model has 1162 reactions, 874 metabolites and 371 genes. Metabolites by compartment: cytosol 558, extracellular space 168, periplasm 148.

Subsystems (reactions, genes):
- Reactions with no subsystem: 690, 219
- Metabolic pathways: 279, 173
- Exchange and demand reactions: 171, 0
- Biosynthesis of secondary metabolites: 132, 100
- Biosynthesis of amino acids: 73, 57
- Biosynthesis of cofactors: 58, 37
- Microbial metabolism in diverse environments: 56, 44
- Nucleotide metabolism: 43, 21
- Carbon metabolism: 36, 34
- Purine metabolism: 35, 19
- Pyrimidine metabolism: 25, 17
- 2-Oxocarboxylic acid metabolism: 24, 18
- Cysteine and methionine metabolism: 19, 12
- Phenylalanine, tyrosine and tryptophan biosynthesis: 18, 15
- Alanine, aspartate and glutamate metabolism: 16, 24
- Pyruvate metabolism: 14, 9
- Glycine, serine and threonine metabolism: 14, 13
- Valine, leucine and isoleucine biosynthesis: 12, 9
- Pantothenate and CoA biosynthesis: 12, 9
- One carbon pool by folate: 12, 8
- Starch and sucrose metabolism: 11, 6
- Arginine biosynthesis: 10, 17
- Amino sugar and nucleotide sugar metabolism: 10, 7
- Nicotinate and nicotinamide metabolism: 10, 7
- Carbon fixation pathways in prokaryotes: 9, 7
- Glycolysis / Gluconeogenesis: 9, 9
- Porphyrin metabolism: 9, 3
- Biosynthesis of nucleotide sugars: 9, 6
- Glyoxylate and dicarboxylate metabolism: 9, 8
- Carbon fixation in photosynthetic organisms: 8, 10
- Terpenoid backbone biosynthesis: 8, 3
- Histidine metabolism: 8, 4
- Methane metabolism: 7, 8
- Pentose phosphate pathway: 7, 5
- Arginine and proline metabolism: 6, 2
- Butanoate metabolism: 6, 3
- Folate biosynthesis: 6, 4
- D-Amino acid metabolism: 6, 5
- Lysine biosynthesis: 6, 5
- Fructose and mannose metabolism: 6, 4
- Propanoate metabolism: 5, 4
- Peptidoglycan biosynthesis: 5, 3
- Glycerolipid metabolism: 5, 5
- Galactose metabolism: 5, 4
- Fatty acid metabolism: 4, 3
- Glutathione metabolism: 4, 2
- Cyanoamino acid metabolism: 4, 4
- Thiamine metabolism: 4, 2
- Vitamin B6 metabolism: 4, 2
- O-Antigen nucleotide sugar biosynthesis: 4, 4
- Ubiquinone and other terpenoid-quinone biosynthesis: 4, 3
- Sulfur metabolism: 3, 4
- Biosynthesis of siderophore group nonribosomal peptides: 3, 3
- Riboflavin metabolism: 3, 0
- Lipoic acid metabolism: 3, 2
- Valine, leucine and isoleucine degradation: 3, 1
- Citrate cycle (TCA cycle): 3, 4
- Fatty acid elongation: 2, 1
- Fatty acid degradation: 2, 2
- Fatty acid biosynthesis: 2, 2
- Taurine and hypotaurine metabolism: 2, 1
- C5-Branched dibasic acid metabolism: 2, 2
- Carbapenem biosynthesis: 2, 2
- Monobactam biosynthesis: 2, 1
- Biosynthesis of unsaturated fatty acids: 2, 1
- Glycerophospholipid metabolism: 2, 1
- Pentose and glucuronate interconversions: 2, 2
- Lysine degradation: 2, 1
- Nitrogen metabolism: 2, 3
- beta-Alanine metabolism: 2, 1
- Tyrosine metabolism: 2, 2
- Glucosinolate biosynthesis: 2, 1
- Aflatoxin biosynthesis: 1, 0
- Benzoate degradation: 1, 0
- Aminobenzoate degradation: 1, 0
- Biosynthesis of type II polyketide products: 1, 0
- Aminoacyl-tRNA biosynthesis: 1, 1
- Biosynthesis of various plant secondary metabolites: 1, 1
- Streptomycin biosynthesis: 1, 1
- Phenylalanine metabolism: 1, 1
- Tropane, piperidine and pyridine alkaloid biosynthesis: 1, 1
- Biosynthesis of various antibiotics: 1, 1
- Inositol phosphate metabolism: 1, 1
- Isoquinoline alkaloid biosynthesis: 1, 1
- Novobiocin biosynthesis: 1, 1

Biomass reaction Biomass reaction: 0.000223 10-Formyltetrahydrofolate + 0.513689 L-Alanine + 0.000223 S-Adenosyl-L-methionine + 0.295792 L-Arginine + 0.241055 L-Asparagine + 0.241055 L-Aspartate + 54.1248 ATP + 0.005205 Calcium + 0.005205 Chloride + 0.000576 Coenzyme A + 0.0001 Co2+ + 0.133508 CTP + 0.000709 Copper + 0.09158 L-Cysteine + 0.026166 DATP + 0.027017 DCTP + 0.027017 DGTP + 0.026166 DTTP + 0.000223 Flavin adenine dinucleotide oxidized + 0.006715 Fe2+ + 0.007808 Iron (Fe3+) + 0.26316 L-Glutamine + 0.26316 L-Glutamate + 0.612638 Glycine + 0.001 Glycerol teichoic acid n45 unlinked unsubstituted + 0.001 Glycerol teichoic acid n45 unlinked D ala substituted + 0.001 Glycerol teichoic acid n45 unlinked glucose substituted + 0.215096 GTP + 48.6015 H2O + 0.094738 L-Histidine + 0.290529 L-Isoleucine + 0.195193 Potassium + 0.450531 L-Leucine + 5e-05 Lipoteichoic acid n24 linked glucose substituted + 5e-05 Lipoteichoic acid n24 linked N acetyl D glucosamine + 5e-05 Lipoteichoic acid n24 linked D alanine substituted + 5e-05 Lipoteichoic acid n24 linked unsubstituted + 0.343161 L-Lysine + 0.153686 L-Methionine + 0.008675 Magnesium + 0.000223 5,10-Methylenetetrahydrofolate + 0.000691 Manganese + 0.0001 Menaquinol 8 + 0.001831 Nicotinamide adenine dinucleotide + 0.000447 Nicotinamide adenine dinucleotide phosphate + 0.01 Peptidoglycan subunit of Bacillus subtilis + 0.185265 L-Phenylalanine + 0.221055 L-Proline + 0.000223 Pyridoxal 5'-phosphate + 0.000223 Riboflavin C17H20N4O6 + 0.215792 L-Serine + 0.004338 Sulfate + 0.000223 5,6,7,8-Tetrahydrofolate + 0.000223 Thiamine diphosphate + 0.253687 L-Threonine + 0.056843 L-Tryptophan + 0.137896 L-Tyrosine + 0.144104 UTP + 0.423162 L-Valine + 0.000341 Zinc => 53.95 ADP + 53.95 H+ + 53.9457 Phosphate + 0.773903 Diphosphate